Ligand: ins-33
Organism: Caenorhabditis elegans

Receptors in cell-cell communication lists:
- daf-2 (Insulin-like receptor): listed by Armingol 2022; Insulin signaling; secreted; ILP to IGFR; literature supported